Phosphorothioate Oligonucleotides
Cricetulus griseus, Comparative Toxicogenomics Database, MeSH D054735

Phosphorothioate Oligonucleotides analog results in decreased activity of protein:
- TERT (PMID 11563329)
